BMS-387032
Type: synthetic organic

Targets:
- cyclin dependent kinase 1 [CDK1] (inhibitor, inhibition; pKi 6.3; human; PMID 23252711)
- cyclin dependent kinase 2 [CDK2] (inhibitor, inhibition; pKd 7.2; human; PMID 22037378)
- cyclin dependent kinase 2 [CDK2] (inhibitor, inhibition; pKi 7.4; human; PMID 23252711)
- cyclin dependent kinase 4 [CDK4] (inhibitor, inhibition; pKi 6.0; human; PMID 23252711)
- cyclin dependent kinase 9 [CDK9] (inhibitor, inhibition; pKi 8.4; human; PMID 23252711)